Pathway: glycogen biosynthesis
Organism: Salmonella choleraesuis (strain SC-B67)

Class: Glycan biosynthesis

Member: Glycogen synthase, gene glgA (SCH_3465), UniProt Q57IU1, EC 2.4.1.21
  [(1->4)-alpha-D-glucosyl](n) + ADP-alpha-D-glucose = [(1->4)-alpha-D-glucosyl](n+1) + ADP + H(+) [RHEA:18189]
  Function: Synthesizes alpha-1,4-glucan chains using ADP-glucose.
  Evidence for the pathway: by sequence model
Member: 1,4-alpha-glucan branching enzyme GlgB, gene glgB (SCH_3468), UniProt Q57IT8, EC 2.4.1.18
  Transfers a segment of a (1->4)-alpha-D-glucan chain to a primary hydroxy group in a similar glucan chain.
  Function: Catalyzes the formation of the alpha-1,6-glucosidic linkages in glycogen by scission of a 1,4-alpha-linked oligosaccharide from growing alpha-1,4-glucan chains and the subsequent attachment of the oligosaccharide to the alpha-1,6 position.
  Evidence for the pathway: by sequence model
Member: Glucose-1-phosphate adenylyltransferase, gene glgC (SCH_3466), UniProt Q57IU0, EC 2.7.7.27
  alpha-D-glucose 1-phosphate + ATP + H(+) = ADP-alpha-D-glucose + diphosphate [RHEA:12120]
  Regulation: Allosterically activated by fructose-1,6-bisphosphate (F16BP) and inhibited by AMP.
  Evidence for the pathway: by sequence model
